# beta-synuclein
KEGG ortholog K24201
Symbol: SNCB

Diseases
- Lewy body dementia (LBD) (H00066)

Functional classification
- KEGG Orthology (KO) > Brite Hierarchies > Protein families: signaling and cellular processes > Transporters
- Transporters > Other transporters > Pores ion channels

Genes in model organisms
- Homo sapiens (human): SNCB
- Mus musculus (house mouse): Sncb
- Rattus norvegicus (rat): Sncb
- Danio rerio (zebrafish): sncb

Cross-references
- GO: 0043014 0048487
- TC: 1.C.77.1.2

References
- Jakes R et al. Identification of two distinct synucleins from human brain. FEBS Lett 345:27-32 (1994) PMID:8194594
